Alphitolic acid
KEGG compound C16912
Also called: 2alpha-Hydroxybetulinic acid

Properties:
  Formula: C30H48O4
  Exact mass: 472.3553
  Mol weight: 472.70

Cross-references:
  CAS: 19533-92-7
  PubChem: 96023405
  KNApSAcK: C00029677
  NIKKAJI: J16.653G
